Ficolin-2 Lectin Complement Pathway Mediates Capsule-Specific Innate Immunity Against Invasive Pneumococcal Disease
Ficolin-2 Lectin Complement Pathway Mediates Capsule-Specific Innate Immunity Against Invasive Pneumococcal Disease. Moon H. Nahm, et al. Front Immunol. 2022;13:841062. PMC8996173, F4

The innate, capsule-specific serological protection conferred by the ficolin-2 axis of the lectin complement pathway (LP). (A, B) The pneumococcal serotype 11A (panel A) and 11E (panel B) carbohydrate repeat units, which are polymerized into capsule polysaccharide. The dotted rectangle indicates the wcjE-dependent 6-O-acetylation (Ac) that mediates ficolin-2 recognition of 11A capsule. Blue and yellow circles represent glucose and galactose, respectively. Gro, glycerol; P, phosphate. (C) Epidemiological observations that support a model in which ficolin-2 protects against invasive pneumococcal disease (IPD) by transmissible 11A strains, while selecting for the emergence of non-transmitted 11E and 11Av clones. NP, nasopharynx; OPK, opsonophagocytic killing.
